HGS (Homo sapiens): relations recorded in Comparative Toxicogenomics Database

HGS is affected by 2-palmitoylglycerol [PMID 37199045]; Bisphenol B [PMID 34186270]; N(alpha)-methyl-L-tryptophan [PMID 31054353]; Selenium [PMID 19244175]; acrolein [PMID 32699268, 32845096]; alpha-pinene [PMID 32699268]; aristolochic acid A [PMID 33212167]; benzo[a]pyrene [PMID 21632981, 21715664, 27901495]; bisphenol A [PMID 31601247, 37567409]; bisphenol F [PMID 31601247, 34186270]; butan-1-ol [PMID 29432896]; cadmium atom [PMID 35301059]; caffeine [PMID 35688186]; cobalt dichloride [PMID 19376846, 24386269]; copper(II) sulfate [PMID 19549813]; cyclosporin A [PMID 20106945, 25562108, 27989131]; doxorubicin [PMID 29803840]; fulvestrant [PMID 31601247]; ivermectin [PMID 32959892]; ozone [PMID 32699268, 32845096, 35430440]; quercetin [PMID 21632981]; sodium arsenite [PMID 30528433]; tacrolimus hydrate [PMID 29380240]; valproic acid [PMID 29154799]; volatile organic compound [PMID 32699268].